Organism: Mus musculus
Source: PhosphoSitePlus regulatory sites

Modified sites with a known effect (4):
- S137 phosphorylation: LELCRRRsLLELHKR | domain Pkinase | function: intracellular localization | process: cell cycle regulation | PMID 29269218
- Y166 phosphorylation: QIVLGCQyLHRNQVI | domain Pkinase | function: enzymatic activity, induced | process: cell cycle regulation | PMID 26755576
- T210 phosphorylation: YEGERKKtLCGTPNY | domain Pkinase | function: intracellular localization; enzymatic activity, induced | process: cell cycle regulation | PMID 25658810; 26755576; 29269218; 33901174
- Y445 phosphorylation: DSTRLILyNDGDSLQ | domain POLO_box | function: enzymatic activity, induced | process: cell cycle regulation | PMID 26755576

Protein: Plk1 (polo like kinase 1)
Protein type: EC 2.7.11.21; KINASE; Kinase, protein; Protein kinase, Other; Protein kinase, Ser/Thr (non-receptor)
UniProt: Q07832
